OR2A1-AS1 (Homo sapiens): relations recorded in Comparative Toxicogenomics Database

OR2A1-AS1 is affected by propofol [PMID 35238236].